The plasticity of EZH2 in regulating MMP-mediated invasion pathway
Molecular switch of EZH2 in hypoxia. Sylvia Mahara, et al. Cell Cycle. 2016;15(22):3007-3008. PMC5134704, F1

The plasticity of EZH2 in regulating MMP-mediated invasion pathway. The activation of HIF1-α attenuates the Ezh2/PRC2-H3K27me3 epigenetic repression of MMPs by selectively inhibiting the expression of EED and SUZ12. A discrete Ezh2 forms a protein complex with FoxM1 to promote MMP-mediated invasion pathway. The combination effects of inhibition of PRC2 activity and induction of Ezh2-FoxM1 complex, upon HIF1-α activation, enhances invasion pathway in breast cancer.

Candidate Homo sapiens genes, from OCR of the figure and alias matching: EED, SUZ12, EZH2, FOXM1
